RAD51AP1 (Homo sapiens): relations recorded in Comparative Toxicogenomics Database
This database curates links between chemicals and genes. Its gene-to-gene pairs are inferred by rule, often only because both genes are linked to the same chemical, so the cited papers may not show a direct effect.

RAD51AP1 has its expression controlled by PPARA [PMID 19710929].
RAD51AP1 is affected by 17beta-estradiol [PMID 16474171, 19167446, 20106945]; 2,3,7,8-tetrachlorodibenzodioxine [PMID 21632981, 21802500]; 8'-apo-beta,psi-caroten-8'-al [PMID 17034753]; Copper [PMID 20971185]; Enterolactone [PMID 19167446]; FR900359 [PMID 37730182]; MeIQx [PMID 20816883]; N-Nitrosopyrrolidine [PMID 32234424]; Resveratrol [PMID 15767336, 19167446]; acrylamide [PMID 32763439]; aflatoxin B1 [PMID 20106945]; aflatoxin M1 [PMID 30928695]; all-trans-retinoic acid [PMID 33167477]; azathioprine [PMID 22623647]; benzo[a]pyrene [PMID 19770486, 20064835, 20713471, 21569818, 21802500, 22610609 and 1 more]; benzo[a]pyrene diol epoxide I [PMID 20382639]; beta-carotene [PMID 17034753]; bis(2-chloroethyl) sulfide [PMID 25102026]; bisphenol A [PMID 16474171, 21786754, 25181051, 26063408, 29275510, 30903817]; cadmium dichloride [PMID 26472689]; caffeine [PMID 35688186]; calcitriol [PMID 21592394]; cisplatin [PMID 27594783]; copper(II) sulfate [PMID 19549813]; coumestrol [PMID 19167446].
RAD51AP1 is affected by cyclosporin A [PMID 20106945, 21632981, 25562108]; dicrotophos [PMID 28302478]; dioxygen [PMID 26516004]; diuron [PMID 35967413]; doxorubicin [PMID 30031762]; ethyl methanesulfonate [PMID 23649840]; genistein [PMID 16474171]; lucanthone [PMID 21148553]; methamphetamine [PMID 25290377]; methyl methanesulfonate [PMID 23649840]; nickel atom [PMID 25583101]; palbociclib [PMID 22869556]; paracetamol [PMID 22230336, 29067470]; perfluorooctanoic acid [PMID 36326898]; phorbol 13-acetate 12-myristate [PMID 19000923, 19031421]; picoxystrobin [PMID 33512557]; pirinixic acid [PMID 19710929]; piroxicam [PMID 21858171]; polychlorobiphenyl [PMID 16474171]; propanal [PMID 26079696]; quercetin [PMID 21632981]; rotenone [PMID 18191903]; silicon dioxide [PMID 23806026]; sodium arsenite [PMID 28589171, 29301061]; sunitinib [PMID 31533062].
RAD51AP1 is affected by tebufenpyrad [PMID 33512557]; testosterone [PMID 21592394]; triclosan [PMID 30510588]; troglitazone [PMID 19140230]; urethane [PMID 28818685]; valproic acid [PMID 28001369].